Pathway figure: Signaling via PINCH: functions, binding partners and implications in human diseases
Paper: Signaling via PINCH: functions, binding partners and implications in human diseases. Huamin Xu, et al. Gene. ;594(1):10-15. PMC5056850, F2
Text mining of the figure suggests these Homo sapiens genes: ILK, NCK2, RSU1

Caption: The N-terminal ANK repeat domain of ILK binds to the LIM1 domain of PINCH. Together with parvin, they form a ternary complex referred to as the IPP complex. Through the LIM4 domain, PINCH interacts with Nck2, which may link the integrin signaling pathway with the growth factor receptor signaling pathways. Except for ILK and Nck2, PINCH also contacts with other key factors such as Rsu1. The LIM5 domain of PINCH is responsible for the interaction with Rsu1.
